Mephenytoin
Gallus gallus, Comparative Toxicogenomics Database, MeSH D008617

Mephenytoin results in increased expression of protein:
- ALAS1, HMOX1 (PMID 2759551)

Interactions in context:
- ferric nitrilotriacetate promotes the reaction [Mephenytoin results in increased expression of ALAS1 protein] (PMID 2759551)
- ferric nitrilotriacetate promotes the reaction [Mephenytoin results in increased expression of HMOX1 protein] (PMID 2759551)

Effects on cell and tissue processes:
- ferric nitrilotriacetate promotes the reaction [Mephenytoin results in increased porphyrin-containing compound biosynthetic process], in Hepatocytes, Cells, Cultured (PMID 2759551)
- ferric nitrilotriacetate promotes the reaction [[Mephenytoin results in increased porphyrin-containing compound biosynthetic process] which results in increased abundance of Uroporphyrins], in Hepatocytes, Cells, Cultured (PMID 2759551)
- Mephenytoin results in increased porphyrin-containing compound biosynthetic process, in Hepatocytes, Cells, Cultured (PMID 2759551)
- [Mephenytoin results in increased porphyrin-containing compound biosynthetic process] which results in increased abundance of Coproporphyrins, in Hepatocytes, Cells, Cultured (PMID 2759551)
- [Mephenytoin results in increased porphyrin-containing compound biosynthetic process] which results in increased abundance of Uroporphyrins, in Hepatocytes, Cells, Cultured (PMID 2759551)
